Pathway figure: Prostaglandin E2 (PGE2) biosynthesis and signaling
Paper: Gliotransmission by Prostaglandin E2: A Prerequisite for GnRH Neuronal Function?. Jerome Clasadonte, et al. Front Endocrinol (Lausanne). 2011;2:91. PMC3355930, F1
Text mining of the figure suggests these Homo sapiens genes: MT-CO1, PGD, PGF

Caption: Prostaglandin E2 (PGE2) biosynthesis and signaling. Upon its release from plasma membrane phospholipids by phospholipase A2, arachidonic acid is converted to the unstable endoperoxide intermediates, prostaglandin G2 (PGG2), and prostaglandin H2 (PGH2) by the cyclooxygenases (COX-1 and COX-2, encoded by separate genes). Both COX isoforms catalyze the same reactions, but while COX-1 is constitutively expressed, COX-2 is rapidly and transiently upregulated by cytokines and growth factors. Terminal synthases convert both PGG2 and PGH2 into prostaglandins [PGE2, PGD2, PGF2α, prostacyclin (PGI2)], and thromboxane (TxA2). Once synthesized, PGE2 immediately diffuses away and activates its specific E-prostanoid receptors (EP1–4), which belong to the family of seven-transmembrane G-protein-coupled receptors. EP2 and EP4 are coupled to Gs and stimulate the adenylyl cyclase (AC)–cyclic adenosine monophosphate (cAMP)–protein kinase A (PKA) pathway. In contrast, EP3 is coupled to Gi and inhibits AC activation, resulting in decreased cAMP concentrations. EP1 is thought to be coupled to the Gq-phospholipase C (PLC) pathway, leading to an elevation of free cytosolic calcium concentrations (Milatovic et al., ). Notably, an examination of the capacity of the hypothalamus to metabolize arachidonic acid through the COX pathway has revealed a pubertal increase in the formation of PGE2, particularly during the first proestrus (Ojeda and Campbell, ). Intriguingly, the increase in PGE2synthesis is not associated with changes in the formation of PGF2α, PGI2, PGD2, or thromboxane A2 from exogenous arachidonic acid, suggesting that it is a specific event directly associated with the peripubertal activation of the reproductive hypothalamus (Ojeda and Campbell, ). Such a selective synthesis of PGE2 has also been shown to be triggered by estrogens during early postnatal development (Amateau and McCarthy, ).
